Target: CUEDC1
Organism: Homo sapiens
Identifier: Q9NWM3
Protein name: CUE domain-containing protein 1

Regulation collected from pathway and interaction resources:
AR (Androgen receptor) regulates transcription of CUEDC1 [HTRIdb; PMID 20610535]
Binding partners, no direction known: IKBKG [InnateDB, Lit-BM-17; PMID 20098747]; LRRK2 [HINT, IntAct; PMID 24510904, 29513927]; SMURF2 [BioGRID, HINT, HPRD, IntAct, SPIKE; PMID 33099540, 33961781, 15231748]

Intercellular roles and location: intracellular